The Long Chain Fatty Acid Translocase (lcFAT) Family (TC 9.B.39)

Transporter Classification Database family. Class 9: Incompletely Characterized Transport Systems; subclass 9.B: Putative transport proteins.

The CD36 (cluster of differentiation 36) antigen, a transmembrane glycoprotein, also called platelet glycoprotein IV (GPIV), and the PAS-4 protein (PASIV), have been implicated in the uptake of long chain fatty acids (LCFAs) in mouse tissues such as heart, skeletal muscle and adipose tissue (Coburn et al., 2000). The mouse protein, of 472 aas, exhibits two hydrophobic segments that may be TMSs, one at its extreme N-terminus, and one at its extreme C-terminus. Xu et al. 2013 concluded that CD36 enhances fatty acid uptake by increasing the rate of intracellular esterification rather than transport. However, others have concluded that CD36 homologues do function in transport (Duttaroy 2009; Harasim et al. 2008). Thus, it appears that CD36 takes up fatty acids, but it also binds to oxidized low-density lipoprotein in the liver and is involved in the development and progression of Nonalcoholic fatty liver disease (NAFLD) (Zhan et al. 2017). CD36 homologues always have 2 TMSs, one N-terminal and one C-terminal, but other potential TMSs of moderate hydrophobicities are present between these two. While some investigators have concluded that CD36 is a fatty acid transporter, others question this suggestion (Wade et al. 2021). CD36 mediates intestinal absorption of dietary astaxanthin and affects its secretion (Liu et al. 2023).

CD36 is a multifunctional glycoprotein that acts as a receptor for a broad range of ligands. Ligands can be of a proteinaceous nature like thrombospondin, fibronectin, collagen or amyloid-beta as well as of lipidic nature such as oxidized low-density lipoprotein (oxLDL), anionic phospholipids, long-chain fatty acids and bacterial diacylated lipopeptides. They are generally multivalent and can therefore engage multiple receptors simultaneously with the formation of CD36 clusters which initiate signal transduction and internalization of receptor-ligand complexes. The dependency on co-receptor signaling is ligand specific. Cellular responses to these ligands are involved in angiogenesis, inflammatory responses, fatty acid metabolism, taste, and dietary fat processing in the intestine. CD36 binds long-chain fatty acids and facilitates their transport into cells, thus participating in muscle lipid utilization, adipose energy storage, and gut fat absorption (see above) (Smith et al. 2008; Tran et al. 2011).

Leptin has been shown to increase fatty acid oxidation and intramuscular triacylglycerol hydrolysis. Chronic leptin administration decreases fatty acid uptake and reduces mRNA levels of FAT/CD36 in rat skeletal muscle (Steinberg et al., 2002). The plasma membrane-associated fatty acid binding protein (FABPpm), also implicated in fatty acid transport, was expressed at reduced levels following leptin treatment. It acts as a fatty acid sink once fatty acids have crossed the plasma membrane.

CD36 is reported to have diverse roles in lipid uptake, cell adhesion and pathogen sensing (see above). A Drosophila CD36 homologue, sensory neuron membrane protein 1 (SNMP1), has been shown to facilitate detection of lipid-derived pheromones by their cognate receptors in olfactory cilia. Gomez-Diaz et al. 2016 showed that SNMP1's ectodomain is essential, but intracellular and transmembrane domains are dispensable, for cilia localization and pheromone-evoked responses. SNMP1 can be substituted by mammalian CD36, whose ectodomain can interact with insect pheromones. Homology modelling, using the mammalian LIMP-2 structure as template, revealed a putative tunnel in the SNMP1 ectodomain that is sufficiently large to accommodate pheromone molecules. Amino-acid substitutions predicted to block this tunnel diminished pheromone sensitivity. Gomez-Diaz et al. 2016 proposed a model in which SNMP1 funnels hydrophobic pheromones from the extracellular fluid to integral membrane receptors.

Volatile compounds with an aldehyde moiety such as (Z)-9-octadecenal are potential ligands for CD36 that plays a role in mammalian olfaction. Straight-chain, saturated aliphatic aldehydes with 9-16 carbons exhibited CD36 ligand activities, albeit to varying degrees. Notably, the activities of tridecanal and tetradecanal were higher than that of oleic acid, the most potent ligand among the fatty acids tested. Among the aldehydes other than aliphatic aldehydes, only phenylacetaldehyde showed weak activity (Tsuzuki et al. 2017).

CD36 is a scavenger receptor class B protein (SR-B2), and it serves many functions in lipid metabolism and signaling. Glatz and Luiken 2018 reviewed CD36's role in facilitating cellular long-chain fatty-acid uptake across the plasma membrane, particularly in heart and skeletal muscle. CD36 acts in concert with other membrane proteins, such as peripheral plasma membrane fatty acid-binding protein (FABPpm), and is an intracellular docking site for cytoplasmic FABP (FABPc). The cellular fatty-acid uptake rate is governed primarily by the presence of CD36 at the cell surface, which is regulated by the subcellular vesicular recycling of CD36 from endosomes to the plasma membrane. CD36 has been implicated in dysregulated fatty acid and lipid metabolism in pathophysiological conditions, particularly in high-fat diet-induced insulin resistance and diabetic cardiomyopathy. It may be involved in signaling pathways and vesicular trafficking routes. Despite a poor understanding of its mechanism of action, CD36 has emerged as a pivotal membrane protein involved in whole-body lipid homeostasis (Glatz and Luiken 2018). Jay et al. 2020 have concluded that LCFAs diffuse rapidly across biological membranes and do not require an active protein transporter such as CD36 for their transmembrane movement.

Vitamins D, E, and K as well as carotenoids are not absorbed solely through passive diffusion (Reboul 2022). Broad-specificity membrane transporters such as SR-BI (scavenger receptor class B type I; TC# 9.B.39.1.3), CD36 (TC# 9.B.39.1.1), NPC1L1 (Niemann Pick C1-like 1; TC# 1.A.6.6.6) or ABCA1 (ATP-binding cassette A1; TC# 3.A.1.211.14) are involved in the uptake of these micronutrients from the lumen to the enterocyte cytosol and in their secretion into the bloodstream. The existence of efflux pathways from the enterocyte back to the lumen or from the bloodstream to the lumen, involving ABCB1 (P-glycoprotein/MDR1; TC# 3.A.1.201.1) or the ABCG5/ABCG8 complex (TC# 3.A.1.204.5), have also been evidenced for vitamins D and K. Surprisingly, no membrane proteins have yet been involved in dietary vitamin A uptake. After an overview of the metabolism of fat-soluble vitamins and carotenoids along the gastrointestinal tract (from the mouth to the colon where interactions with microbiota may occur), a focus is placed on the identified and candidate proteins participating in the apical uptake, intracellular transport, basolateral secretion and efflux back to the lumen of fat-soluble vitamins and carotenoids in enterocytes (Reboul 2022). This review also highlights the mechanisms that remain to be identified to fully unravel the pathways involved in fat-soluble vitamin and carotenoid intestinal absorption.

Cluster of differentiation 36 (CD36) belongs to the B2 receptors of the scavenger receptor class B family, which is comprised of single-chain secondary transmembrane glycoproteins (Yang et al. 2022). It is present in a variety of cell types, including monocytes, macrophages, microvascular endothelial cells, adipocytes, hepatocytes, platelets, skeletal muscle cells, kidney cells, cardiomyocytes, taste bud cells, and a variety of other cell types. CD36 can be localized to the cell surface, mitochondria, endoplasmic reticulum, and endosomes, playing roles in lipid accumulation, oxidative stress injury, apoptosis, and inflammatory signaling. It is expressed in a variety of ocular cells, including retinal pigment epithelia (RPE), retinal microvascular endothelial cells, retinal ganglion cells (RGC), Muller cells, and photoreceptor cells, playing important roles in eye diseases, such as age-related macular degeneration (AMD), diabetic retinopathy (DR), and glaucoma. A comprehensive understanding of CD36 function and downstream signaling pathways is for the prevention and treatment of eye diseases. Yang et al. 2022 reviewed the molecular characteristics, distribution, and function of scavenger receptor CD36 and its role in ophthalmology.

The reaction believed to be catalyzed or facilitated by CD36 is:

long chain fatty acid (out) → long chain fatty acid (in)

or

pheromone (out) → pheromone bound to a membrane receptor